Reaction: 1,2-Diacyl-sn-glycerol(22:6(4Z,7Z,10Z,13Z,16Z,19Z)/14:0) + CDP-ethanolamine = Phosphatidylethanolamine(22:6(4Z,7Z,10Z,13Z,16Z,19Z)/14:0) + CMP
Not balanced or not checked.
Compounds:
- 1,2-Diacyl-sn-glycerol(22:6(4Z,7Z,10Z,13Z,16Z,19Z)/14:0) (MNXM1091576; biggM:12dgr226n3140)
- CDP-ethanolamine (MNXM1103456; chebi:57876), C11H19N4O11P2, charge -1, SMILES NC1=NC(=O)N([C@@H]2O[C@H](COP(=O)([O-])OP(=O)([O-])OCC[NH3+])[C@@H](O)[C@H]2O)C=C1
- Phosphatidylethanolamine(22:6(4Z,7Z,10Z,13Z,16Z,19Z)/14:0) (MNXM1093911; biggM:pe226n3140)
- CMP (MNXM1103302; chebi:60377), C9H12N3O8P, charge -2, SMILES NC1=NC(=O)N([C@@H]2O[C@H](COP(=O)([O-])[O-])[C@@H](O)[C@H]2O)C=C1

The same reaction in each source database:
- BiGG: CMP C9H12N3O8P + H+ + Phosphatidylethanolamine(22:6(4Z,7Z,10Z,13Z,16Z,19Z)/14:0) = CDPethanolamine C11H19N4O11P2 + 1,2-Diacyl-sn-glycerol(22:6(4Z,7Z,10Z,13Z,16Z,19Z)/14:0)

Names: CDP-ethanolamine: diacylglycerol ethanolamine phosphotransferase (22:6(4Z,7Z,10Z,13Z,16Z,19Z)/14:0)

Source identifiers: BiGG ETHAPT_DHA_MYRS_c
MetaNetX MNXR156204
